# hsa-miR-601

Organism: Homo sapiens
Source: miRTarBase
Content: experimentally tested microRNA to target interactions; genes are those of the organism named

Repressed targets with strong evidence (1):
- CD274 (CD274 molecule): Luciferase reporter assay, qRT-PCR; PMID 24577056

Weak evidence from HITS-CLIP, PMID 19536157 (1):
TMED9

Weak evidence from HITS-CLIP, PMID 23313552 (4):
- ZFPM1 (zinc finger protein, FOG family member 1)
- KCNK6 (potassium two pore domain channel subfamily K member 6)
- ATP6AP1 (ATPase H+ transporting accessory protein 1)
- CCDC90B (coiled-coil domain containing 90B)

Weak evidence from HITS-CLIP, PMID 23824327 (1):
- KLHL3 (kelch like family member 3)

Weak evidence from HITS-CLIP, PMID 27418678 (1):
CLN8

Weak evidence from PAR-CLIP, PMID 20371350 (1):
- RO60 (Ro60, Y RNA binding protein)

Weak evidence from PAR-CLIP, PMID 21572407 (1):
ZNF585B

Weak evidence from PAR-CLIP, PMID 22012620 (1):
PLXNA2

Weak evidence from PAR-CLIP, PMID 23446348 (1):
- GRAMD1B (GRAM domain containing 1B)

Weak evidence from PAR-CLIP, PMID 23592263 (4):
MCOLN2 NR1D2 PDZD8 SINHCAF

Weak evidence from PAR-CLIP, PMID 24398324 (1):
- CREBBP (CREB binding lysine acetyltransferase)

Weak evidence from PAR-CLIP, PMID 26701625 (4):
- POTEM (POTE ankyrin domain family member M)
- PKMYT1 (protein kinase, membrane associated tyrosine/threonine 1)
- NFS1 (NFS1 cysteine desulfurase)
- POTEG (POTE ankyrin domain family member G)

Weak evidence from PAR-CLIP, PMID 27292025 (1):
- YWHAZ (tyrosine 3-monooxygenase/tryptophan 5-monooxygenase activation protein zeta)
